Phytanoyl-CoA dioxygenase, peroxisomal (gene PHYH, UniProt O18778, BMDBP00688)

Organism: Bos taurus
Type: enzyme
EC: 1.14.11.18
General function: Involved in iron ion binding
Specific function: Converts phytanoyl-CoA to 2-hydroxyphytanoyl-CoA.

Reactions:
Phytanoyl-CoA + Oxoglutaric acid + Oxygen => 2-Hydroxyphytanoyl-CoA + Succinic acid + Carbon dioxide

Associated metabolites:
Oxoglutaric acid; Succinic acid; Iron; 2-Hydroxyphytanoyl-CoA; Phytanoyl-CoA

Pathways:
Fatty Acid Metabolism (SMP0087172); Lipid metabolism